Pathway figure: Exogenous GM3 and the EGFR-mediated PI3K/AKT signal pathway
Paper: Effects of Gangliosides on Spermatozoa, Oocytes, and Preimplantation Embryos. Bo Hyun Kim, et al. Int J Mol Sci. 2020 Jan;21(1):106. PMC6982094, F3
Text mining of the figure suggests these Homo sapiens genes: EGF, GAL, BAX, MTOR, PARP11

Caption: Exogenous GM3 and the EGFR-mediated PI3K/AKT signal pathway. Exogenously added GM3 binds to the extracellular domain of EGFR and inhibits its dimerization [] without inhibiting ligand binding []. Exogenous GM3 inhibits EGF-induced phosphorylation of EGFR at the Tyr-1173 residue []. After inhibition by blocking phosphorylation, the inhibited signal from the EGFR prevents one of the three downstream signaling pathways, PI3K, AKT, or mTOR. PI3K and AKT activation is reduced []. Upon inhibition of the phosphorylation of PI3K, AKT subsequently suppresses the phosphorylation of mTOR, which mediates protein synthesis []. This mechanism for suppressed EGFR activity might reduce cell proliferation and inhibit the repair of DNA damage []. The activation changes of these pro- and anti-apoptotic proteins is initiated in mitochondria []. Continuous mitochondrial regulation releases pro-apoptotic proteins such as cytochrome c into the cytoplasm causing caspase cascades processed by apoptosis, the programed cell death [].The most compelling evidence shows that GM3 treatment decreases phosphorylated EGFR levels and regulates down-stream EGFR activation in cumulus-oocyte complexes COCs. Consequently, GM3 exposure reduces EGFR-delivered PI3K/AKT signaling for proliferation during in vitro maturation of porcine COCs [].
